Organism: Sinorhizobium medicae (strain WSM419) (Ensifer medicae)

Sub-pathway: protein N(6)-(lipoyl)lysine from octanoyl-[acyl-carrier-protein]
Step 1 of 2: Octanoyltransferase, gene lipB (Smed_1026), UniProt A6U899, EC 2.3.1.181
  octanoyl-[ACP] + L-lysyl-[protein] = N(6)-octanoyl-L-lysyl-[protein] + holo-[ACP] + H(+) [RHEA:17665]
  Location: Cytoplasm
  Function: Catalyzes the transfer of endogenously produced octanoic acid from octanoyl-acyl-carrier-protein onto the lipoyl domains of lipoate-dependent enzymes. Lipoyl-ACP can also act as a substrate although octanoyl-ACP is likely to be the physiological substrate.
  Evidence for the pathway: by sequence model
Step 2 of 2: Lipoyl synthase, gene lipA (Smed_1083), UniProt A6U8F5, EC 2.8.1.8
  [[Fe-S] cluster scaffold protein carrying a second [4Fe-4S](2+) cluster] + N(6)-octanoyl-L-lysyl-[protein] + 2 oxidized [2Fe-2S]-[ferredoxin] + 2 S-adenosyl-L-methionine + 4 H(+) = [[Fe-S] cluster scaffold protein] + N(6)-[(R)-dihydrolipoyl]-L-lysyl-[protein] + 4 Fe(3+) + 2 hydrogen sulfide + 2 5'-deoxyadenosine + 2 L-methionine + 2 reduced [2Fe-2S]-[ferredoxin] [RHEA:16585]
  Cofactors: [4Fe-4S] cluster
  Location: Cytoplasm
  Function: Catalyzes the radical-mediated insertion of two sulfur atoms into the C-6 and C-8 positions of the octanoyl moiety bound to the lipoyl domains of lipoate-dependent enzymes, thereby converting the octanoylated domains into lipoylated derivatives.
  Evidence for the pathway: by sequence model

Pathway: protein lipoylation via endogenous pathway (protein modification) in Sinorhizobium medicae (strain WSM419) (Ensifer medicae).
